Reaction: (S)-3-Hydroxyoctanoyl-CoA <-> (R)-3-Hydroxyoctanoyl-CoA (SABIO-RK)